5-amino-2-oxopentanoic acid (Homo sapiens): relations recorded in Recon X
These relations were computed from reaction records, so a cited paper may support only one of the underlying steps.

5-amino-2-oxopentanoic acid is produced from D-ornithinium(1+) [PMID 8103425, 9153402].